Kinetic measurements of one enzymatic reaction
Cavia porcellus: carbonyl reductase (NADPH) (EC 1.1.1.184). Source: Purification and characterization of a novel pyrazole-sensitive carbonyl reductase in guinea pig lung (PMID 6753749).
  - forward direction; tissue lung; rate law Michaelis-Menten; pH 6, 25 °C; Vmax 6.933e-05 katal g^-1, concentration(NADPH) 8e-05 M, Km(Benzalacetone) 3.1e-05 M
Rattus norvegicus: alcohol dehydrogenase (NADP+) (EC 1.1.1.2).
  - forward direction; pH 6, 30 °C; Km(Benzalacetone) 0.0025 M, concentration(unknown compound) 0.05 mg/ml, concentration(NADPH) 0.0001 M, Vmax 1e-05 katal g^-1

Reaction: NADPH + Benzalacetone <-> Unknown + NADP+ (SABIO-RK)